Abasic site processing protein HMCES (gene HMCES, UniProt Q96FZ2, HMDBP14568); also called Embryonic stem cell-specific 5-hydroxymethylcytosine-binding protein, Peptidase HMCES, SRAP domain-containing protein 1, ES cell-specific 5hmC-binding protein

Organism: Homo sapiens
EC: 4.-.-.-, 3.4.-.-
Specific function: Sensor of abasic sites in single-stranded DNA (ssDNA) required to preserve genome integrity by promoting error-free repair of abasic sites (PubMed:30554877, PubMed:31235915, PubMed:31235913). Acts as an enzyme that recognizes and binds abasic sites in ssDNA at replication forks and chemically modifies the lesion by forming a covalent cross-link with DNA: forms a stable thiazolidine linkage between a ring-opened abasic site and the alpha-amino and sulfhydryl substituents of its N-terminal catalytic cysteine residue (PubMed:30554877, PubMed:31235913). The HMCES DNA-protein cross-link is then degraded by the proteasome (PubMed:30554877). Promotes error-free repair of abasic sites by acting as a 'suicide' enzyme that is degraded, thereby protecting abasic sites from translesion synthesis (TLS) polymerases and endonucleases that are error-prone and would generate mutations and double-strand breaks (PubMed:30554877). Has preference for ssDNA, but can also accommodate double-stranded DNA with 3' or 5' overhang (dsDNA), and dsDNA-ssDNA 3' junction (PubMed:31235915, PubMed:31806351). Also involved in class switch recombination (CSR) in B-cells independently of the formation of a DNA-protein cross-link: acts by binding and protecting ssDNA overhangs to promote DNA double-strand break repair through the microhomology-mediated alternative-end-joining (Alt-EJ) pathway (By similarity). Acts as a protease: mediates autocatalytic processing of its N-terminal methionine in order to expose the catalytic cysteine (By similarity).
Domains: SRAP (PF02586)

Associated metabolites:
THIAZOLIDINE

Gene Ontology:
Biological process: response to DNA damage stimulus; double-strand break repair via alternative nonhomologous end joining; positive regulation of isotype switching; protein-DNA covalent cross-linking
Cellular component: replication fork
Molecular function: peptidase activity; single-stranded DNA binding

References:
PMID 15489334, PMID 19413330, PMID 16641997, PMID 23186163, PMID 21269460, PMID 28112733, PMID 25755297, PMID 23945014, PMID 30554877, PMID 31235915, PMID 31235913, PMID 31806351